RNA Polymerase III Transcription Termination

Organism: Homo sapiens
Source: Reactome R-HSA-73980; GO: termination of RNA polymerase III transcription (GO:0006386)

At the end of the cycle, the elongation complex (EC) must be destabilized to release its transcript and DNA. Analogous to initiation, cis-signals and protein factors are required to mediate EC destabilization and release of the transcript from the grip of the RNA polymerase (RNAP). RNAP III achieves efficient termination despite the apparent simplicity of its cis-acting DNA terminator element, a stretch of five or more T residues on the non-template (NT) strand, which directs termination within this site without need for additional cis-elements or trans-acting factors.
References, PMID: 25959395

Part of: RNA Polymerase III Transcription

Steps (the source gives no order; links and order are inferred where one step's product is used by another):

1. RNA Polymerase III Transcriptional Pause at Terminator Sequence
Inputs: elongating pre-RNA Pol III transcript + Elongating RNA Polymerase III Transcription Complex
Outputs: paused pre-RNA Pol III transcript + Paused RNA Polymerase III Transcription Complex
Takes place in: nucleoplasm
RNA Polymerase III terminates transcription at extremely simple sites, consistent with its role in producing small transcripts. These sites are essentially "Tn" (in the non-transcribed strand).
Where:
  Elongating RNA Polymerase III Transcription Complex = complex of RNA Polymerase III Holoenzyme, Polymerase III gene DNA with transcription bubble (single-stranded region)
  RNA Polymerase III Holoenzyme = complex of POLR1D, POLR2H, POLR2E, POLR2L, POLR2K, POLR3K, POLR3A, POLR1C, HsRPC6:HsRPC3:HsRPC7, POLR3B, HsRPC4:HsRPC5, POLR2F, HsRPC8:HsRPC9
  HsRPC6:HsRPC3:HsRPC7 = complex of POLR3F, POLR3C, RPC7/RPC7-like
  RPC7/RPC7-like = any of POLR3G, POLR3GL
  HsRPC4:HsRPC5 = complex of POLR3D, POLR3E
  HsRPC8:HsRPC9 = complex of POLR3H, CRCP
  Paused RNA Polymerase III Transcription Complex = complex of Polymerase III gene DNA with a termination site, RNA Polymerase III Holoenzyme
References, PMID: 8308883
Follows, from another pathway: RNA Polymerase III Productive Transcription (in RNA Polymerase III Abortive And Retractive Initiation)
Followed by: step 2

2. RNA Polymerase III Termination and release of transcribed RNA
Inputs: paused pre-RNA Pol III transcript + Paused RNA Polymerase III Transcription Complex
Outputs: Polymerase III gene DNA with a termination site + RNA Polymerase III Holoenzyme + released pre-RNA Pol III transcript
Takes place in: nucleoplasm
Activated by: NFIX | NFIA | NFIB | SSB | NFIC
Efficient transcript production requires efficient release of RNA polymerase at the terminator; slow release at the terminator of a short transcription unit quickly becomes rate limiting for transcription at steady state. Although pol III autonomously recognizes sequence terminators, proteins that help to rapidly detach pol III from the terminator can affect the productivity of transcription if they eliminate termination as the rate-limiting step.
La, NF1 family proteins, PC4 and topoisomerase I have been proposed as accessory pol III transcription factors that facilitate multi-cycle transcription by hspol III, and are hence described as positive regulators of termination.
The biochemically purified NF1 family proteins exert strong effects on transcriptional termination and increase the number of rounds of transcription in vitro. Detailed analysis of this effect has been confined to the VAI gene, which harbors consensus NF1 binding sites that overlap its two terminators and are essential for the transcription termination activity of NF1. However, terminator-overlapping NF1 sites are not a general feature of hspol III-transcribed genes. Involvement of NF1 proteins in transcription of genes lacking NF1-binding sites, conceivably through interaction with TFIIIC2, has been referred to (Wang et al., 2000) but not presented in concrete detail. [Nor has the implicit conflict with the proposed essential character of NF1-binding sites at the VAI gene terminator been resolved.] Biochemically purified NF1 has been reported to exert no effect on transcription in a highly purified system consisting only of recombinant TFIIIB, immunopurified TFIIIC and pol III (Wang et al., 2000).
References, PMID: 8035818, 9660958, 11118217, 8308883
Leads on, in another pathway, to: ADAT2:ADAT3 (hetADAT) deaminates adenosine-34 in tRNAs (in tRNA modification in the nucleus and cytosol); RNase P cleaves the 5' end of pre-tRNA (in tRNA processing in the nucleus)

Participating genes (23): CRCP, NFIA, NFIB, NFIC, NFIX, POLR1C, POLR1D, POLR2E, POLR2F, POLR2H, POLR2K, POLR2L, POLR3A, POLR3B, POLR3C, POLR3D, POLR3E, POLR3F, POLR3G, POLR3GL, POLR3H, POLR3K, SSB